# Isocitrate dehydrogenase [NADP] (IDP3, YNL009W, UniProt P53982); also called IDH, IDP, NADP(+)-specific ICDH, Oxalosuccinate decarboxylase

Organism: Saccharomyces cerevisiae S288C
EC: 1.1.1.42
General function: Involved in magnesium ion binding
Specific function: May function in the production of NADPH for fatty acid and sterol synthesis

## Reactions
Isocitric acid + NADP => Carbon dioxide + hydron + NADPH + Oxoglutaric acid
NADP + Isocitric acid => Oxoglutaric acid + Carbon dioxide + NADPH

## Pathways
Glutathione metabolism (PW002395); Nitrogen metabolism (PW002504); Citrate cycle (TCA cycle) (ec00020); Glutathione metabolism (ec00480); Nitrogen metabolism (ec00910)

## Metabolites
Isocitric acid; Oxoglutaric acid; Oxalosuccinic acid; NADPH; NADP; hydron; Carbon dioxide

## Gene Ontology
Function: catalytic activity; isocitrate dehydrogenase activity; NAD or NADH binding; isocitrate dehydrogenase (NADP+) activity; binding; nucleotide binding; ion binding; cation binding; metal ion binding; oxidoreductase activity; magnesium ion binding; oxidoreductase activity, acting on CH-OH group of donors; oxidoreductase activity, acting on the CH-OH group of donors, NAD or NADP as acceptor
Process: carboxylic acid metabolic process; metabolic process; cellular metabolic process; isocitrate metabolic process; oxidation reduction; organic acid metabolic process; oxoacid metabolic process

## References
PMID 9169873, PMID 17322287